UBE2L1 (Homo sapiens): relations recorded in Comparative Toxicogenomics Database

UBE2L1 is affected by 2-bromohexadecanoic acid [PMID 30076181]; all-trans-retinoic acid [PMID 30076181].